# O1a-O2a:*-C1y:C1y-C1y; O1a-O2a:*-C1y:C1y-C1y; O1a-O2a:*-C1y:C1y-C1y
KEGG reaction class RC03211 (atom-type changes at the reaction centre, the different atoms and the matched atoms)

## Substrate-product pairs
D-Glucose / Dioscin

## Reactions
Dioscin + 3 H2O <=> D-Glucose + 2 L-Rhamnose + Diosgenin (R10581)
